Proposed immunopathological roles of circulating histones in sepsis
Circulating Histones in Sepsis: Potential Outcome Predictors and Therapeutic Targets. Yupei Li, et al. Front Immunol. 2021;12:650184. PMC8044749, Figure 1

Proposed immunopathological roles of circulating histones in sepsis. In sepsis, inflammatory mediators including pathogen associated molecule patterns (PAMPs, namely bacteria and LPS etc.) and damage associated molecule patterns (DAMPs, namely IL-18, TNF-α and high mobility group box 1 etc.) activate innate immune cells (neutrophils and macrophages) and endothelial cells through pattern recognition receptors (toll-like receptors, C-type lectin receptors, and NOD-like receptors), initiating transcription of type I interferons and proinflammatory cytokines and triggering highly inflammatory programmed cell death such as NETosis/ETosis, necroptosis, necrosis and pyroptosis. Rupture of the plasma cell membrane of these cells contributes to the release of histones into extracellular spaces. Histones trigger innate immunity by activating Toll-like receptor (TLR) 2/4/9 or NLPR3 inflammasome pathways, leading to the release of pro-inflammatory cytokines (IL-1, IL-1β, IL-6, IL-18, TNF-α etc.) that not only cause neutrophils to release extracellular traps in return but also upregulate tissue factor (TF) expression by blood monocytes. Histones bind to endothelium cells and cause cell permeabilization, calcium influx and endothelium injury. Endothelium injury further induces barrier dysfunction, leakage of plasma-protein-rich fluid into the tissues, alteration of blood flow dynamics, recruitment and activation of circulating leucocytes and release of excessive cytokines, which are characterized by increased TF, prostacyclin (PGI2) and superoxide expression, decreased thromboxane A2 (TXA2) and nitric oxide release. Increased TF can trigger the activation of prothrombin through extrinsic coagulation pathway and finally cause disseminated intravenous coagulation (DIC). Besides, histones can directly activate thrombin formation by binding to prothrombin fragments 1 and 2 to form histone-prothrombin-FXa complex. Histones also induce platelet aggregation, activation and subsequent platelet-dependent thrombin formation through TLR2 and TLR4 pathways. Finally, dysregulated inflammation response, impaired endothelial barrier, immunothrombosis and DIC collectively cause multiple organ dysfunction (MODS) including circulatory failure, acute respiratory distress syndrome (ARDS), renal failure and liver failure, resulting in death in most severe form of sepsis.

Automatic matches of the figure's words to Homo sapiens gene names (unchecked): IL16, 100187907, TF, MT-CO2
